Target: IL-23A

Ligands:
Approved drug: guselkumab (antibody, binding, selective; pKd 10.1; human; PMID 34460338)
Approved drug: mirikizumab (antibody, binding, selective; pKd 10.7; human)
Approved drug: picankibart (antibody, binding; pIC50 8.9; human; PMID 33069927)
Approved drug: picankibart (antibody, binding; pKd 11.3; human; PMID 33069927)
Approved drug: risankizumab (antibody, binding, selective; pKd 11.0; human; PMID 25905918)
Approved drug: risankizumab (antibody, binding, selective; pKd 10.4; human; PMID 34460338)
Approved drug: tildrakizumab (antibody, binding, selective; pKd 9.5; human; PMID 34460338)
Approved drug: tildrakizumab (antibody, binding, selective; pKd 9.5; human)
brazikumab (antibody, binding, selective; pKd 11.4; human)